Organism: Homo sapiens
Location: Membrane; Multi-pass membrane protein
General function: Involved in neurotransmitter:sodium symporter activity
Domains: SNF (PF00209)

## Associated metabolites
Sodium

## Gene Ontology
Component: cell part; integral to plasma membrane; integral to membrane; intrinsic to membrane; membrane part; membrane
Function: neurotransmitter:sodium symporter activity; neurotransmitter transporter activity; transmembrane transporter activity; transporter activity
Process: neurotransmitter transport; transport; establishment of localization

## References
PMID 17924679, PMID 11230166, PMID 11112352

Protein: Orphan sodium- and chloride-dependent neurotransmitter transporter NTT5 (gene SLC6A16, UniProt Q9GZN6, HMDBP09074, locus 19q13.1-q13.4); also called Solute carrier family 6 member 16